Glycan: (GlcN)1 (Man)4 (EtN)2 (P)2 (protein)1 (Ino-P)1
KEGG glycan G13358

Properties:
Composition: (GlcN)1 (Man)4 (EtN)2 (P)2 (protein)1 (Ino-P)1

Pathways:
Glycosylphosphatidylinositol (GPI)-anchor biosynthesis (map00563)

References:
Komath SS. To each its own: Mechanisms of cross-talk between GPI biosynthesis and cAMP-PKA  signaling in Candida albicans versus Saccharomyces cerevisiae. J Biol Chem 300:107444 (2024) PMID:38838772
